Spermidine biosynthesis in Hyoscyamus niger (Black henbane)

Class: Amine and polyamine biosynthesis

Sub-pathway: spermidine from putrescine
Step 1 of 1: Spermidine synthase 1, UniProt O48658, EC 2.5.1.16
  S-adenosyl 3-(methylsulfanyl)propylamine + putrescine = S-methyl-5'-thioadenosine + spermidine + H(+) [RHEA:12721]
Step 1 of 1: Spermidine synthase 2, UniProt O48659, EC 2.5.1.16
  S-adenosyl 3-(methylsulfanyl)propylamine + putrescine = S-methyl-5'-thioadenosine + spermidine + H(+) [RHEA:12721]
